Organism: Escherichia coli O7:K1 (strain IAI39 / ExPEC)

Member: Altronate oxidoreductase, gene uxaB (ECIAI39_1785), UniProt B7NIJ4, EC 1.1.1.58
  D-altronate + NAD(+) = keto-D-tagaturonate + NADH + H(+) [RHEA:17813]
  Evidence for the pathway: by sequence model
Member: Uronate isomerase, gene uxaC (ECIAI39_3589), UniProt B7NJV5, EC 5.3.1.12
  D-glucuronate = D-fructuronate [RHEA:13049]
  aldehydo-D-galacturonate = keto-D-tagaturonate [RHEA:27702]
  Evidence for the pathway: by sequence model
Member: Mannonate dehydratase, gene uxuA (ECIAI39_4795), UniProt B7NV92, EC 4.2.1.8
  D-mannonate = 2-dehydro-3-deoxy-D-gluconate + H2O [RHEA:20097]
  Cofactors: Fe(2+), Mn(2+)
  Function: Catalyzes the dehydration of D-mannonate.
  Evidence for the pathway: by sequence model

Pathway: pentose and glucuronate interconversion (carbohydrate metabolism) in Escherichia coli O7:K1 (strain IAI39 / ExPEC).
